Practolol Action Pathway (New) (SMP0126221, PW127807)

Organism: Homo sapiens
Category: Metabolite Pathway / Drug Action

Description:
Practolol is a cardioselective beta 1 blocker. It can be administered orally, where it passes through hepatic portal circulation, and enters the bloodstream and travels to act on cardiomyocytes. In bronchial and vascular smooth muscle, practolol can compete with epinephrine for beta-2 adrenergic receptors. By competing with catecholamines for adrenergic receptors, it inhibits sympathetic stimulation of the heart. The reduction of neurotransmitters binding to beta receptor proteins in the heart inhibits adenylate cyclase type 1. Because adenylate cyclase type 1 typically activates cAMP synthesis, which in turn activates PKA production, which then activates SRC and nitric oxide synthase, its inhibition causes the inhibition of cAMP, PKA, SRC and nitric oxide synthase signaling. Following this chain of reactions, we see that the inhibition of nitric oxide synthase reduces nitric oxide production outside the cell which results in vasoconstriction. On a different end of this reaction chain, the inhibition of SRC in essence causes the activation of Caspase 3 and Caspase 9. This Caspase cascade leads to cell apoptosis. The net result of all these reactions is a decreased sympathetic effect on cardiac cells, causing the heart rate to slow and arterial blood pressure to lower; thus, practolol administration and binding reduces resting heart rate, cardiac output, afterload, blood pressure and orthostatic hypotension. By prolonging diastolic time, it can prevent re-infarction. One potentially less than desirable effect of non-selective beta blockers like practolol is the bronchoconstrictive effect exerted by antagonizing beta-2 adrenergic receptors in the lungs. Clinically, it is used to increase atrioventricular block to treat supraventricular dysrhythmias. Practolol also reduce sympathetic activity and is used to treat hypertension, angina, migraine headaches, and hypertrophic subaortic stenosis. Practolol is administered as an oral tablet. Some side effects of using Practolol may include bronchoconstriction, fatigue, and cold extremities.

Proteins:
Tropomyosin alpha-1 chain (TPM1, P09493); Tropomyosin beta chain (TPM2, P07951); Beta-1 adrenergic receptor (ADRB1, P08588); Ryanodine receptor 2 (RYR2, Q92736); cAMP-dependent protein kinase type I-alpha regulatory subunit (PRKAR1A, P10644); Sodium/calcium exchanger 1 (SLC8A1, P32418); Sarcoplasmic/endoplasmic reticulum calcium ATPase 2 (ATP2A2, P16615); cAMP-dependent protein kinase catalytic subunit alpha (PRKACA, P17612)

Compounds and other labels in the diagram:
Activation; Adenosine diphosphate; Adenosine triphosphate; Calcium; Epinephrine; Phosphate; Practolol; Propranolol; Sodium; Troponin; Water

References:
PMID 29126136, PMID 719228, PMID 130058, PMID 10441323, PMID 10441324, PMID 2844796, PMID 1374913, PMID 11241183, PMID 14702039, PMID 15046072, PMID 8809036, PMID 11159936